Kinetic measurements of one enzymatic reaction
Escherichia coli: 5-(carboxyamino)imidazole ribonucleotide mutase (EC 5.4.99.18), purE (P0AG18). Source: N5-carboxyaminoimidazole ribonucleotide: evidence for a new intermediate and two new enzymatic activities in the de novo purine biosynthetic pathway of Escherichia coli (PMID 8117684).
  - reverse direction; recombinant; 20 °C; Km(Aminoimidazole ribotide) 0.00011 M, concentration(CO2) 0.18 M, Vmax 0.0002667 mol s^-1 g^-1

Reaction: 1-(5-Phospho-D-ribosyl)-5-amino-4-imidazolecarboxylate <-> CO2 + Aminoimidazole ribotide (SABIO-RK)